not (ZFIN:ZDB-GENE-070117-2234)
GO-CAM causal activity model. Organism: Danio rerio.

Annotated activities:
- ZDB-GENE-070117-2234 acts causally upstream of or within somite development [mutant phenotype: PMID 9007234]
- ZDB-GENE-070117-2234 acts causally upstream of or within axial mesoderm development [mutant phenotype: PMID 9007234]
- ZDB-GENE-070117-2234 acts causally upstream of or within notochord development [mutant phenotype: PMID 9007234]
- ZDB-GENE-070117-2234 acts causally upstream of or within floor plate development [mutant phenotype: PMID 9007234]